Organism: Claviceps paspali RRC-1481
Core enzymes: TC (Pyr4), PT (PaxC), PT (DMATS), PPPS

Genes, in cluster order
- idtQ (AFO85417.1): cytochrome P450 monooxygenase IdtQ
- idtP (AFO85418.1): cytochrome P450 monooxygenase IdtP
- idtF (AFO85419.1): DMATS-type prenyltransferase IdtF
- idtG (AFO85420.1): geranylgeranyl pyrophosphate synthase IdtG
- idtB (AFO85421.1): terpene cyclase IdtB
- idtC (AFO85422.1): prenyltransferase IdtC
- idtS (AFO85423.1): hypothetical protein IdtS

References: PMID 23468653, doi:10.1371/journal.pgen.1003323

The cluster makes paspalitrem B (FunBGCs FBGC00478).